Meiotic recombination genes
Organism: Saccharomyces cerevisiae. WikiPathways WP377.
Classified as: cell cycle pathway, meiotic; regulatory pathway

Meiotic double strand breaks are initiated by Spo11, a conserved topoisomerase-derived protein, together with its partner subunits. After the breaks are formed, Spo11 remains covalently attached to the 5 prime strands at both ends of the DNA. It is released through an endonucleolytic cleavage reaction, which is facilitated by MRX (Mre11, Rad50, and Xrs2) and Sae2. This reaction liberates Spo11, which is attached to a short oligonucleotide. The 5 prime strands are further processed by exonucleases, such as Exo1 in yeast, leading to the production of long single-stranded tails. These tails are coated with RPA, an ssDNA-binding protein, before being replaced by recombinases Rad51 and Dmc1. The recombinases form a nucleoprotein filament and search for sequence similarity, which is primarily located on the homologous chromosome. This process leads to the production of D-loop structures.

Interactions:
- Early Exchange Genes -> Early Exchange Genes
- Synapsis Genes -> HOP1
- Double Strand Break -> RAD50
- RAD50 -> RAD51
- RAD51 -> RAD52
- RAD52 -> RAD57

Also drawn, without a connecting line: RAD50; SPO11; MEI4; MER2 (REC107); REC102; RED1; REC104; REC114; XRS2; MRE11; HOP1; MEK1; RAD52; RAD57; RAD55; RAD51

Genes and proteins (16): MEK1, RAD51, SPO11, REC114, RED1, HOP1, RAD50, RAD57, REC107, MEI4, XRS2, RAD52, REC104, MRE11, RAD55, REC102

Diagram labels: pathway convergences; Early Synapsis Genes; Late Exchange Genes